Target: ASB13
Organism: Homo sapiens
Identifier: Q8WXK3
Protein name: Ankyrin repeat and SOCS box protein 13

Regulation collected from pathway and interaction resources:
- CREB1 (Cyclic AMP-responsive element-binding protein 1) activates ASB13 [SPIKE; PMID 20864035]
- MARK3 (MAP/microtubule affinity-regulating kinase 3) acts on ASB13 [HPRD, Lit-BM-17, PhosphoPoint, SPIKE; PMID 16169070]
- AR (Androgen receptor) regulates transcription of ASB13 [HTRIdb; PMID 20610535]
- Binding partners, no direction known: DNM1 [HPRD, SPIKE; PMID 16169070]; HIF1AN [HINT, HPRD, IntAct, SPIKE; PMID 26972000, 33961781, 16189514]; NUDT3 [HPRD, Lit-BM-17, SPIKE; PMID 16169070, 21900206]; TRIP13 [HPRD, HuRI, SPIKE; PMID 16189514]; VAC14 [HuRI, IntAct; PMID 25416956, 29892012]

Intercellular roles and location: intracellular